Caption: The interrelationship between steroid synthesis and activity of the pentose phosphate pathway (PPP) in adrenal gland, showing the changes in experimental diabetes leading to increased phosphoribosyl pyrophosphate (PRPP) formation shown by vertical black arrows and the proposed site of action of somatostatin analogues, Sandostatin (SMS) and Angiopeptin (AGP).
Paper: Effects of long-acting somatostatin analogues on adrenal growth and phosphoribosyl pyrophosphate formation in experimental diabetes. Sirilaksana Kunjara, et al. Int J Exp Pathol. 2012 Feb;93(1):56-69. PMC3311022, SF2
Pathway figure: Effects of long-acting somatostatin analogues on adrenal growth and phosphoribosyl pyrophosphate formation in experimental diabetes
